Possible mechanisms of cardioprotection resulting from stimulation of insulin receptor family members
The insulin receptor family in the heart: new light on old insights. Angela Clerk, et al. Biosci Rep. 2022 Jul 29;42(7):BSR20221212. PMC9297685, F4

Activation of insulin receptor family members results in activation of protein kinase B (PKB, also known as Akt). (i) PKB/Akt signalling influences cell death by reducing mitochondrial-dependent apoptosis, increasing hexokinase II (HKII) and inhibiting glycogen synthase kinase 3 (GSK3) activities. This prevents opening of the mitochondrial permeability transition pore (mPTP). Inhibition of FoxO transcription factors reduces expression of pro-apoptotic proteins. Signalling via mTORC1 inhibits autophagy via Ulk1. Activation of eNOS may reduce cell death, acting to promote vasodilation and, thus, reduce workload. It also reduces vascular inflammation. Phosphorylation of cGAS and STING inhibits interferon production. Increased flux through the pentose phosphate pathway (PPP) increases antioxidant capacity in the cell by increasing production of NADPH and glutathione (GSH). (ii) PKB/Akt increases metabolism, providing the cell with options for reducing oxygen needs whilst sustaining energy production, and maintaining antioxidant capability via the NADPH/glutathione system. Glucose uptake is increased by translocation of GLUT4 to the membrane. HKII increases availability of glucose 6-phosphate (G6P) for both glycolysis and the pentose phosphate pathway (PPP). Phosphorylation of the cardiac isoform of phosphofructokinase 2 (PFKB2) inhibits the phosphatase activity, increasing production of fructose 2,6-bisphosphate, an allosteric activator of glycolysis. Glycogen storage is increased by GSK3 inhibition, providing a source of glucose during ischaemia. FoxO inhibition increases glucose metabolism.

Automatic matches of the figure's words to Homo sapiens gene names (unchecked): IGF2, ULK1, IGF1, CGAS
Automatic matches of the figure's words to Mus musculus gene names (unchecked): Igf2, Ulk1, Igf1, Cgas
